Pathway figure: ER stress pathway
Paper: Cellular and Molecular Mechanisms of Liver Injury. Harmeet Malhi, et al. Gastroenterology. ;134(6):1641-1654. PMC2553363, F2
Possible Homo sapiens genes, matched automatically to the figure's text: ATF6, TRAF2, EIF2A, XBP1, ATF4

Caption: The ER stress pathway. The ER membrane contains 3 stress transducers: IRE1, ATF6, and PERK. Their activation is controlled by the ER molecular chaperone immunoglobulin-binding protein of B cells (BiP/GRP78). Release from BiP binding activates the ER stress transducers. IRE1 contains a cytoplasmic kinase domain and an endoribonuclease domain. The latter cleaves XBP1 to spliced XBP1 (sXBP1), leading to transcriptional activation of adaptive molecules to overcome ER stress, such as ER chaperones, lipid synthesis, and increasing ER-associated degradation (ERAD). PERK activation leads to phosphorylation of eukaryotic translation initiation factor 2α, leading to global translation attenuation. ATF6 also transcriptionally activates UPR target genes. These processes collectively function to overcome and correct ER stress. In the face of sustained ER stress, apoptotic machinery becomes activated. PERK leads to selective translation of ATF4, transcription of CHOP, and activation of the apoptotic machinery. CHOP can affect Bim levels and death receptor 5 levels. IRE1 can also activate JNK. Active Bax/Bak can permeabilize the ER membrane, leading to calcium release, activation of calpains, and apoptosis. Growth arrest and DNA damage protein 34 (GADD34) associates with protein phosphatase 1 (PP1), leading to dephosphorylation of eukaryotic translation initiation factor 2α and attenuation of the UPR.
